NAPSA (napsin A aspartic peptidase)
Homo sapiens, OmniPath curated transcription factor targets

Targets, with the resources that list them (3):
- ETS1 (ETS proto-oncogene 1, transcription factor): KEGG
- IRF5 (interferon regulatory factor 5): KEGG
- JUN (Jun proto-oncogene, AP-1 transcription factor subunit): KEGG
